AT2G31550, GDSL esterase/lipase (Arabidopsis thaliana)
======================================================

Lipid-related gene in the LIPID MAPS Proteome Database (LMP010290). Gene ID 817713. UniProt Q9SIQ2.

Synonyms: T9H9.7; T9H9_7
Alternate names: GDSL esterase/lipase
EC Number: 3.1.1.-
Similarity: Belongs to the 'GDSL' lipolytic enzyme family. {ECO:0000305}.
Subcellular Location: Secreted {ECO:0000305}.
BioCyc pathways: triacylglycerol degradation
GO function: hydrolase activity, acting on ester bonds (IEA)
GO process: lipid catabolic process (IEA)
GO component: extracellular region (IEA)
Domains: Lipase, GDSL